Khdc3-Nlrp5-Ooep-Tle6 complex
Organism: Mus musculus
Source: CORUM 5.0

Subunits:
1. Khdc3
2. Nlrp5
3. Ooep
4. Tle6